Organism: Homo sapiens

Receptors in cell-cell communication lists:
1. FGFR1 (Fibroblast growth factor receptor 1): listed by Baccin 2019 (via LIANA), CellCall (via LIANA), CellChatDB (via LIANA), CellChatDB v2, CellPhoneDB (via LIANA), CellPhoneDB v5, CellTalkDB, Cellinker (via LIANA), ConnectomeDB2025, EMBRACE (via LIANA), ICELLNET v2, LIANA consensus, LRdb, NicheNet v1, NicheNet v2, OmniPath ligrecextra, Pavlicev 2017, Qiao 2014, Ramilowski 2015, connectomeDB2020, iTALK; FGF signalling; secreted signaling; Signaling by Fibroblast growth factor; ligand-receptor; Growth factor: FGF family; secreted ligand; literature supported; stimulation; growth factor; PMID 4393358, 27458533, 25772309, 16597617, 8386828, 8663044
2. FGFR3 (Fibroblast growth factor receptor 3): listed by Baccin 2019 (via LIANA), CellCall (via LIANA), CellChatDB (via LIANA), CellChatDB v2, CellTalkDB, Cellinker (via LIANA), ConnectomeDB2025, EMBRACE (via LIANA), ICELLNET v2, LIANA consensus, LRdb, NicheNet v1, NicheNet v2, OmniPath ligrecextra, Pavlicev 2017, Qiao 2014, Ramilowski 2015, connectomeDB2020, iTALK; FGF signalling; secreted signaling; Growth factor: FGF family; secreted ligand; literature supported; growth factor; PMID 4393358, 25772309, 16597617, 8663044, 9045692
3. FGFR2 (Fibroblast growth factor receptor 2): listed by Baccin 2019 (via LIANA), CellCall (via LIANA), CellChatDB (via LIANA), CellChatDB v2, CellTalkDB, Cellinker (via LIANA), ConnectomeDB2025, EMBRACE (via LIANA), ICELLNET v2, LIANA consensus, LRdb, NicheNet v1, NicheNet v2, OmniPath ligrecextra, Pavlicev 2017, Ramilowski 2015, connectomeDB2020, iTALK; FGF signalling; secreted signaling; Growth factor: FGF family; secreted ligand; literature supported; stimulation; growth factor; PMID 4393358, 25772309, 16597617, 8386828, 11876253, 38637504, 8663044
4. FGFR4 (Fibroblast growth factor receptor 4): listed by Baccin 2019 (via LIANA), CellCall (via LIANA), CellChatDB (via LIANA), CellChatDB v2, CellTalkDB, Cellinker (via LIANA), ConnectomeDB2025, EMBRACE (via LIANA), ICELLNET v2, LIANA consensus, LRdb, NicheNet v1, NicheNet v2, OmniPath ligrecextra, Qiao 2014, Ramilowski 2015, connectomeDB2020, iTALK; FGF signalling; secreted signaling; Growth factor: FGF family; secreted ligand; literature supported; growth factor; PMID 4393358, 25772309, 16597617, 1385111, 8663044
5. PIK3CB (Phosphatidylinositol 4,5-bisphosphate 3-kinase catalytic subunit beta isoform): listed by NicheNet v1; predicted

Ligand: FGF5
Protein name: Fibroblast growth factor 5